A KEGG ortholog group

Reactions catalysed
- Isocitrate + NADP+ <=> 2-Oxoglutarate + CO2 + NADPH + H+ (R00267)
- Oxalosuccinate <=> 2-Oxoglutarate + CO2 (R00268)
- Isocitrate + NADP+ <=> Oxalosuccinate + NADPH + H+ (R01899)

Pathways
- Citrate cycle (TCA cycle) (map00020)
- Glutathione metabolism (map00480)
- Carbon fixation pathways in prokaryotes (map00720)
- Metabolic pathways (map01100)
- Biosynthesis of secondary metabolites (map01110)
- Microbial metabolism in diverse environments (map01120)
- Carbon metabolism (map01200)
- 2-Oxocarboxylic acid metabolism (map01210)
- Biosynthesis of amino acids (map01230)
- Peroxisome (map04146)
- Peroxisome - yeast (map04149)
- Central carbon metabolism in cancer (map05230)

Modules
- Citrate cycle (TCA cycle, Krebs cycle) (M00009)
- Citrate cycle, first carbon oxidation, oxaloacetate => 2-oxoglutarate (M00010)
- Reductive citrate cycle (Arnon-Buchanan cycle) (M00173)
- Methylaspartate cycle (M00740)

Diseases
- Glioma (H00042)
- D-2-hydroxyglutaric aciduria (H01225)
- Peripheral T cell lymphoma (H01892)
- Myelodysplastic/myeloproliferative neoplasms (H02410)
- Atypical chronic myeloid leukemia (H02412)

Functional classification
- Enzymes > 1. Oxidoreductases > 1.1  Acting on the CH-OH group of donors > 1.1.1  With NAD+ or NADP+ as acceptor > 1.1.1.42  isocitrate dehydrogenase (NADP+)
- Enzymes of 2-oxocarboxylic acid metabolism [br01601.html] > 2-Oxoacid chain elongation

Name of this ortholog: isocitrate dehydrogenase
KEGG ortholog K00031
Symbol: IDH1, IDH2, icd, IDP
EC: 1.1.1.42

Genes in model organisms
- Homo sapiens (human): IDH1, IDH2
- Mus musculus (house mouse): Idh1, Idh2
- Drosophila melanogaster (fruit fly): Idh
- Caenorhabditis elegans (nematode): idh-2, idh-1
- Saccharomyces cerevisiae (budding yeast): IDP1, IDP2, IDP3
- Arabidopsis thaliana (thale cress): ICDH, cICDH, AT5G14590
- Escherichia coli K-12 MG1655: icd
- Bacillus subtilis subsp. subtilis 168: icd
- Rattus norvegicus (rat): Idh1, Idh2
- Danio rerio (zebrafish): idh1, idh2
- Schizosaccharomyces pombe (fission yeast): idp1
- Oryza sativa japonica (Japanese rice): 4324176, 4327213, 4336353, 4339674
- Mycobacterium tuberculosis H37Rv: icd2, icd1
- Pseudomonas aeruginosa PAO1: icd, idh
- Synechocystis sp. PCC 6803: icd

Cross-references
- COG: COG0538
- GO: 0004450

References
- Camacho ML et al. Isocitrate dehydrogenases from Haloferax volcanii and Sulfolobus solfataricus: enzyme purification, characterisation and N-terminal sequence. FEMS Microbiol Lett 134:85-90 (1995) PMID:8593959
- Steen IH et al. Biochemical and phylogenetic characterization of isocitrate dehydrogenase from a hyperthermophilic archaeon, Archaeoglobus fulgidus. Arch Microbiol 168:412-20 (1997) PMID:9325430
- Ceccarelli C et al. Crystal structure of porcine mitochondrial NADP+-dependent isocitrate dehydrogenase complexed with Mn2+ and isocitrate. Insights into the enzyme mechanism. J Biol Chem 277:43454-62 (2002) doi:10.1074/jbc.M207306200
